MNXR196321: 4-coumaroyl-CoA:malonyl-CoA 4-coumaryltransferase (4-hydroxybenzalacetone-forming)

Reaction: malonyl-CoA + (E)-4-coumaroyl-CoA + H(+) + H2O = 4-Hydroxycinnamoylmethane + 2 CO2 + 2 CoA
Mass and charge balanced.
Compounds:
- malonyl-CoA (MNXM1106093; chebi:57384), C24H33N7O19P3S, charge -5, SMILES CC(C)(COP(=O)([O-])OP(=O)([O-])OC[C@H]1O[C@@H](N2C=NC3=C2N=CN=C3N)[C@H](O)[C@@H]1OP(=O)([O-])[O-])[C@@H](O)C(=O)NCCC(=O)NCCSC(=O)CC(=O)[O-]
- (E)-4-coumaroyl-CoA (MNXM1363816; chebi:85008), C30H38N7O18P3S, charge -4, SMILES CC(C)(COP(=O)([O-])OP(=O)([O-])OC[C@H]1O[C@@H](N2C=NC3=C2N=CN=C3N)[C@H](O)[C@@H]1OP(=O)([O-])[O-])[C@@H](O)C(=O)NCCC(=O)NCCSC(=O)/C=C/C1=CC=C(O)C=C1
- H(+) (MNXM1; mnx:PROTON), H, charge 1, SMILES [H+]
- H2O (WATER; mnx:WATER), H2O, charge 0, SMILES [H]O[H]
- 4-Hydroxycinnamoylmethane (MNXM1363455; keggC:C12088), C10H10O2, charge 0, SMILES CC(=O)/C=C/C1=CC=C(O)C=C1
- CO2 (MNXM13; chebi:16526), CO2, charge 0, SMILES O=C=O
- CoA (MNXM727276; chebi:57287), C21H32N7O16P3S, charge -4, SMILES CC(C)(COP(=O)([O-])OP(=O)([O-])OC[C@H]1O[C@@H](N2C=NC3=C2N=CN=C3N)[C@H](O)[C@@H]1OP(=O)([O-])[O-])[C@@H](O)C(=O)NCCC(=O)NCCS
EC numbers: 2.3.1.-; 2.3.1.212 (benzalacetone synthase)

The same reaction in each source database:
- KEGG R10234 (4-coumaroyl-CoA:malonyl-CoA 4-coumaryltransferase (4-hydroxybenzalacetone-forming)): p-Coumaroyl-CoA + Malonyl-CoA + H2O <=> 2 CoA + 4-Hydroxycinnamoylmethane + 2 CO2
- MetaCyc RXN-8458: H+ + (E)-4-coumaroyl-CoA + malonyl-CoA + H2O => 4-hydroxybenzalacetone + 2 CO2 + 2 coenzyme A
- ModelSEED rxn24941 (RXN-8458.c; 4-coumaroyl-CoA:malonyl-CoA 4-coumaryltransferase (4-hydroxybenzalacetone-forming)): H2O + H+ + Malonyl-CoA + 4-Coumaroyl-CoA = 2 CoA + 2 CO2 + p-Hydroxybenzalacetone
